Reaction: (4S)-4-hydroxy-2-oxoglutarate glyoxylate-lyase (pyruvate-forming)
KEGG reaction R10283

Equation
(4S)-4-Hydroxy-2-oxoglutarate <=> Pyruvate + Glyoxylate

Compounds
* Pyruvate (C00022, C3H4O3)
* Glyoxylate (C00048, C2H2O3)
* (4S)-4-Hydroxy-2-oxoglutarate (C20485, C5H6O6)

Substrate-product pairs
* Pyruvate / (4S)-4-Hydroxy-2-oxoglutarate (RC00307)
* Glyoxylate / (4S)-4-Hydroxy-2-oxoglutarate (RC00308)

Enzymes
* 4-hydroxy-2-oxoglutarate aldolase (EC 4.1.3.16)
* (4S)-4-hydroxy-2-oxoglutarate aldolase (EC 4.1.3.42)

Comment
* also (4R)-form (ec 4.1.3.16, see R00471)
* specific for (4S)-form (ec 4.1.3.42)

Cross-references
* RHEA: 35642
